Protein: Pros1 (protein S (alpha))
Species: Mus musculus
Database: PhosphoSitePlus regulatory sites
Protein type: Secreted; Secreted, signal peptide
UniProt: Q08761

Modified sites with a known effect (1):
- S96 phosphorylation: LGAFRVGsFHAARQS | function: intracellular localization | PMID 38386552
